Data on one enzyme class from the literature (BRENDA) (part 2 of 2)
Reaction: 4 sulfur + 4 H2O + O2 = 2 hydrogen sulfide + 2 sulfite

Variants (continued):
- E114D (iron content is 4.4% of wild-type value, sulfur-oxidizing and sulfur-reducing activity is about 1% of the activity of activity of the recombinant wild-type enzyme); Acidianus ambivalens [Urich 2005b]
- E129A (site-directed mutagenesis, no change of the secondary structure, but mutant is completely inactive, 0.81 mol iron content per mol subunit); Acidianus tengchongensis [Chen 2009]
- F133A (site-directed mutagenesis of a tetramer channel residue, the mutant shows reduced activity compared to the wild-type enzyme); Acidianus ambivalens [Veith 2011]
- F133A/F141A (site-directed mutagenesis of a tetramer channel residue, the mutant shows increased activity compared to the wild-type enzyme); Acidianus ambivalens [Veith 2011]
- F141A (site-directed mutagenesis of a tetramer channel residue, the mutant shows increased activity compared to the wild-type enzyme); Acidianus ambivalens [Veith 2011]
- H166A (site-directed mutagenesis of the zinc site residue, the mutant shows reduced activity compared to the wild-type enzyme); Acidianus ambivalens [Veith 2011]
- H277A (site-directed mutagenesis of the zinc site residue, the mutant shows activity similar to the wild-type enzyme); Acidianus ambivalens [Veith 2011]
- H86A (inactive enzyme with no iron incorporated); Acidianus ambivalens [Urich 2005b]
- H86A (mutation results in inactive enzyme with no measurable iron found); Acidianus ambivalens [Urich 2005b]
- H86A (site-directed mutagenesis, the mutant shows highly reduced activity compared to the wild-type enzyme); Sulfobacillus acidophilus [BRENDA reference 725890]
- H86A complete loss of activity; Sulfurisphaera tokodaii [Sato 2020]
- H86F (site-directed mutagenesis, no change of the secondary structure, but mutant is completely inactive, 0 mol iron content per mol subunit); Acidianus tengchongensis [Chen 2009]
- H90A (inactive enzyme with no iron incorporated); Acidianus ambivalens [Urich 2005b]
- H90A (mutation results in inactive enzyme with no measurable iron found); Acidianus ambivalens [Urich 2005b]
- H90A (site-directed mutagenesis, the mutant shows highly reduced activity compared to the wild-type enzyme); Sulfobacillus acidophilus [BRENDA reference 725890]
- H90A complete loss of activity; Sulfurisphaera tokodaii [Sato 2020]
- H90F (site-directed mutagenesis, no change of the secondary structure, but mutant is completely inactive, 0.6 mol iron content per mol subunit); Acidianus tengchongensis [Chen 2009]
- His86F (mutation results in a dramatic reduction in SOR activity); Acidianus tengchongensis [Li 2008]
- His90F (mutation results in a dramatic reduction in SOR activity); Acidianus tengchongensis [Li 2008]
- M296V (site-directed mutagenesis of the active site pore residue, the mutant shows slightly increased activity compared to the wild-type enzyme); Acidianus ambivalens [Veith 2011]
- M297A (site-directed mutagenesis of the active site pore residue, the mutant shows reduced activity compared to the wild-type enzyme); Acidianus ambivalens [Veith 2011]
- MM296/297TT (site-directed mutagenesis of the active site pore residue, the mutant shows reduced activity compared to the wild-type enzyme); Acidianus ambivalens [Veith 2011]
- MM296/297VT (site-directed mutagenesis of the active site pore residue, the mutant shows reduced activity compared to the wild-type enzyme); Acidianus ambivalens [Veith 2011]
- R99A (site-directed mutagenesis of a trimer channel residue, the mutant shows increased activity compared to the wild-type enzyme); Acidianus ambivalens [Veith 2011]
- R99I (site-directed mutagenesis of a trimer channel residue, the mutant shows increased activity compared to the wild-type enzyme); Acidianus ambivalens [Veith 2011]
- S226A (site-directed mutagenesis of a trimer channel residue, the mutant shows increased activity compared to the wild-type enzyme); Acidianus ambivalens [Veith 2011]
- S226I (site-directed mutagenesis of a trimer channel residue, the mutant shows increased activity compared to the wild-type enzyme); Acidianus ambivalens [Veith 2011]
- S226L (site-directed mutagenesis of a trimer channel residue, the mutant shows increased activity compared to the wild-type enzyme); Acidianus ambivalens [Veith 2011]
- S226T (site-directed mutagenesis of a trimer channel residue, the mutant shows increased activity compared to the wild-type enzyme); Acidianus ambivalens [Veith 2011]

Subunits:
- 24 identical SOR monomers form a hollow sphere. Within the icosatetramer sphere, the tetramer and trimer channels are proposed as the paths for the substrate and products, respectively; Acidianus tengchongensis [Li 2008]
- All SORs seem to form highly thermostable 24-subunit hollow spheres; Thioalkalivibrio paradoxus [Ruehl 2017]
- three-dimensional modeling of the enzyme, overview. Minimum building block is a dimer; Halothiobacillus neapolitanus [Veith 2012]
- x * 35000, SDS-PAGE; Acidianus tengchongensis, Sulfobacillus acidophilus [He 2000, BRENDA reference 725890, Guo 2016]
- x * 35173, calculated from sequence; Acidianus tengchongensis [He 2000]
- x * 40000, SDS-PAGE; Acidianus ambivalens [Kletzin 1989]
- hexadecamer (16 * 35317, calculated from sor gene code); Acidianus ambivalens [Kletzin 1994]
- hexadecamer (16 * 37674, calculated from nucleotide sequence); Aquifex aeolicus [Pelletier 2008]
- hexadecamer (16 * 38000, SDS-PAGE); Aquifex aeolicus [Pelletier 2008]
- multimer 15-16 * 38000, SDS-PAGE, 15-16 * 35700, calculated from sequence; Sulfurisphaera tokodaii [Sato 2020]
- tetradecamer (14 * 40000, SDS-PAGE); Acidianus ambivalens [Kletzin 1994]
- tetraeicosamer (dodecamer of dimers, modeling of the SOR and its pores, overview); Acidianus ambivalens [Veith 2011]
- tetraicosamer; Acidianus ambivalens [Urich 2005a]
- tetraicosamer (24 * 35287, sequence calculation); Thioalkalivibrio paradoxus [Ruehl 2017]
- tetraicosamer (24 * 36000, SDS-PAGE); Acidianus ambivalens [Albers 2006]
- tetraicosamer (24 * 36000, ball-shaped assembly with a central hollow core probably consisting of 24 subunits in a 432 symmetry, the subunits form homodimers as the building blocks of the holoenzyme, SDS-PAGE); Acidianus ambivalens [Urich 2004]
- tetraicosamer (24 * 37674, sequence calculation); Aquifex aeolicus [Ruehl 2017]

Molecular weight:
- 35000 Da (SDS-PAGE); Acidianus tengchongensis, Acidianus sp. [He 2000, Sun 2003]
- 35000 Da (x * 35000, SDS-PAGE); Sulfobacillus acidophilus [BRENDA reference 725890]
- 35173 Da (x * 35173, calculated from sequence); Acidianus tengchongensis [He 2000]
- 35317 Da (16 * 35317, calculated from sor gene code); Acidianus ambivalens [Kletzin 1994]
- 35320 Da (calculated from sequencing the sor gene); Acidianus ambivalens [Kletzin 1992]
- 35320 Da (calculated from sor gene code); Acidianus ambivalens [Kletzin 1994]
- 36000 Da (24 * 36000, SDS-PAGE); Acidianus ambivalens [Albers 2006]
- 36000 Da (24 * 36000, ball-shaped assembly with a central hollow core probably consisting of 24 subunits in a 432 symmetry, the subunits form homodimers as the building blocks of the holoenzyme, SDS-PAGE); Acidianus ambivalens [Urich 2004]
- 37674 Da (16 * 37674, calculated from nucleotide sequence); Aquifex aeolicus [Pelletier 2008]
- 38000 Da (16 * 38000, SDS-PAGE); Aquifex aeolicus [Pelletier 2008]
- 40000 Da (14 * 40000, SDS-PAGE); Acidianus ambivalens [Kletzin 1994]
- 40000 Da (x * 40000, SDS-PAGE); Acidianus ambivalens [Kletzin 1989]
- 539000 gel filtration; Sulfurisphaera tokodaii [Sato 2020]
- 550000 Da (gel filtration); Acidianus ambivalens [Kletzin 1989]
- 556000 Da (gel filtration, recombinant enzyme); Thioalkalivibrio paradoxus [Ruehl 2017]
- 560000 Da (gel filtration); Acidianus ambivalens [Kletzin 1994]
- 602000 Da (gel filtration, recombinant enzyme); Aquifex aeolicus [Ruehl 2017]
- 602000 Da (nondenaturing native gel electrophoresis); Aquifex aeolicus [Pelletier 2008]
- 732000 Da (non-denaturing PAGE); Acidianus ambivalens [Urich 2004]
- 871000 Da; Acidianus ambivalens [Urich 2005a]

pH optimum:
- 5; Acidianus sp. [Sun 2003]
- 7-7.4; Acidianus ambivalens [Kletzin 1994]
- 7.2 (assay at); Acidianus ambivalens, Aquifex aeolicus [Veith 2011, Ruehl 2017]
- 7.5 (assay at); Acidianus tengchongensis [Chen 2009]
- 8 (assay at); Sulfobacillus acidophilus [BRENDA reference 725890]
- 8.4 (recombinant enzyme); Halothiobacillus neapolitanus [Veith 2012]
- 9 (recombinant enzyme); Thioalkalivibrio paradoxus [Ruehl 2017]

pH range:
- 3.5-9; Acidianus sp. [Sun 2003]
- 4-8; Acidianus ambivalens [Kletzin 1994]
- 5.4-11 (activity range, recombinant enzyme, profile overview); Halothiobacillus neapolitanus [Veith 2012]
- 5.5-8 (activity range, profile overview, at 50°C); Aquifex aeolicus [Ruehl 2017]
- 5.5-8 (the enzyme is active from pH 5.5 to 8); Aquifex aeolicus [Pelletier 2008]
- 6.5-11.5 (activity range, proflie overview, at 50°C); Thioalkalivibrio paradoxus [Ruehl 2017]

Temperature optimum:
- 22 °C (assay at room temperature); Acidianus ambivalens [Veith 2011]
- 70 °C; Acidianus sp., Acidithiobacillus sp. SM-1 [Sun 2003, You 2012]
- 75 sulfur oxygenase activity; Sulfobacillus thermosulfidooxidans [Janosch 2015]
- 80 sulfur reductase activity; Sulfobacillus thermosulfidooxidans [Janosch 2015]
- 80 °C; Aquifex aeolicus, Acidianus tengchongensis [Pelletier 2008, You 2012]
- 80 °C (assay at); Sulfobacillus acidophilus [BRENDA reference 725890]
- 80 °C (recombinant enzyme); Halothiobacillus neapolitanus, Thioalkalivibrio paradoxus [Veith 2012, Ruehl 2017]
- 85 °C; Acidianus ambivalens, Sulfurisphaera tokodaii [Kletzin 1989, Kletzin 1994, You 2012]
- 85 °C (recombinant enzyme); Aquifex aeolicus [Ruehl 2017]

Temperature range:
- 10-99 °C (activity range, recombinant enzyme, profile overview); Halothiobacillus neapolitanus [Veith 2012]
- 40-95 °C (activity range, profile overview. 13.4% of maximal activity at 40°C, maximal activity at 80°C, at pH 9.0); Thioalkalivibrio paradoxus [Ruehl 2017]
- 50-108 °C; Acidianus ambivalens [Kletzin 1994]
- 50-90 °C; Acidianus sp. [Sun 2003]
- 75-100 °C (75°C: about 40% of maximal activity); Acidianus ambivalens [Kletzin 1989]

pI:
- 10.64 (recombinant protein); Acidianus ambivalens [Kletzin 1992]
- 6.52; Acidianus ambivalens [Kletzin 1994]

Thermal stability:
- enzyme thermal unfolding analysis; Halothiobacillus neapolitanus [Veith 2012]
- 45 °C (Tm values are 45°C and 70°C); Aquifex aeolicus [Pelletier 2008]
- 70 °C (Tm values are 45°C and 70°C); Aquifex aeolicus [Pelletier 2008]
- 70 °C (half-life: 37 min); Acidithiobacillus sp. SM-1 [You 2012]
- 80 °C (half-life: 100 min); Acidianus tengchongensis [You 2012]
- 80 °C (purified recombinant enzyme, a total of 55% of the TpSOR activity is lost after 25 min, and 99% is lost after 60 min); Thioalkalivibrio paradoxus [Ruehl 2017]
- 85 °C (half-life: 58 min); Sulfurisphaera tokodaii [You 2012]
- 85 °C (purified recombinant enzyme, 45% residual activity after 1 h); Aquifex aeolicus [Ruehl 2017]

Stability:
- loses more than 80% of activity after three freezing and thawing steps; Acidianus ambivalens [Kletzin 1989]
- partially inactivated by freezing at -80°C; Acidianus ambivalens [Kletzin 1989]

Storage:
- -20°C; Acidianus tengchongensis [Chen 2005]
- 4°C, purified recombinant enzyme, up to 2 weeks without significant loss of activity, inactivation of the enzyme after 12 weeks, the inactive enzyme shows complete unfolding of the protein; Thioalkalivibrio paradoxus [Ruehl 2017]

Organic solvents:
- guanidine-HCl (reversible denaturation curve with midpoint at 3.4 M guanidine-HCl); Acidianus ambivalens [Urich 2004]
- urea (reversible denaturation curve with midpoints at 5.9 M urea); Acidianus ambivalens [Urich 2004]

Crystal structure:
- hanging drop vapor diffusion technique; Acidianus tengchongensis [Li 2008]
- sitting drop vapour diffusion techniques; Acidianus ambivalens [Urich 2005a]
- structure at 1.73 A resolution. At the catalytic center, iron is ligated to His86, His90, Glu114, and two water molecules. Three conserved cysteines in the cavity are located 9.5-13 A from the iron and are observed as free thiol forms. The iron and Cys31 are essential; Sulfurisphaera tokodaii [Sato 2020]
- X-ray crystallography of SOR wild-type crystals soaked with inhibitors Hg2+ and iodoacetamide, X-ray diffraction structure determination and analysis at 1.7-2.5 A resolution, crystal structure analysis; Acidianus ambivalens [Veith 2011]

Cloning:
- expressed in Escherichia coli HB101; Acidianus sp. [Sun 2003]
- expression in Escherichia coli; Acidianus ambivalens, Sulfurisphaera tokodaii, Acidianus tengchongensis, Acidithiobacillus sp. SM-1 [Kletzin 1992, You 2012, Sato 2020]
- expression in Escherichia coli BL21; Acidianus ambivalens [Urich 2005b]
- expression in Escherichia coli HB101; Acidianus tengchongensis [Chen 2005]
- expression in Escherichia coli results in active, soluble SOR and in inclusion bodies from which active SOR can be refolded as long as ferric ions are present in the refolding solution. Wild-type, recombinant and refolded enzyme possesses indistinguishable properties; Acidianus ambivalens [Urich 2004]
- expression of wild type and mutant enzyme in Escherichia coli; Acidianus tengchongensis [Chen 2009]
- gene AaSOR, phylogenetic analysis, recombinant expression of wild-type and mutant enzymes in Escherichia coli; Aquifex aeolicus [Ruehl 2017]
- gene SAMN00768000_1627, DNA and amino acid sequence determination and analysis, phylogenetic analysis; Sulfobacillus thermosulfidooxidans [Janosch 2015]
- gene SAMN00768000_1798, DNA and amino acid sequence determination and analysis, phylogenetic analysis; Sulfobacillus thermosulfidooxidans [Janosch 2015]
- gene SOR, DNA and amino acid sequence determination and analysis, sequence comparisons, real-time quantitative PCR enzyme exxpression analysis; Acidithiobacillus thiooxidans [Yin 2014]
- gene sor, DNA and amino acid sequence determination, comparison, and analysis, phylogenetic tree, expression of His-tagged wild-type and mutant enzymes in Escherichia coli strain B21 in inclusion bodies; Sulfobacillus acidophilus [BRENDA reference 725890]
- gene sor, expression anaysis; Acidithiobacillus caldus [Chen 2012]
- gene sor, sequence comparisons and phylogenetic analysis, expression in Escherichia coli; Halothiobacillus neapolitanus [Veith 2012]
- gene sor, sequence comparisons, expression in Escherichia coli strain BL21 Codon plus (DE3) RIL; Acidianus ambivalens [Veith 2011]
- gene TPY_0405, conjugation-based transformation of pTrc99A derived plasmid from heterotrophic Escherichia coli to facultative autotrophic Sulfobacillus acidophilus strain TPY, recombinant overexpression of enzyme SOR in Sulfobacillus acidophilus strain TPY, transconjugation between Escherichia coli and SUlfobacillus acidophilus is performed on modified solid 2:2 medium at pH 4.8 and 37°C for 72h. The transgenic strain shows increased sulfate concentration and accumulation; Sulfobacillus acidophilus [Guo 2016]
- in Escherichia coli; Acidianus tengchongensis [He 2000]
- overexpressed by Escherichia coli HB 101 opon a temperature shift from 30-42°C; Acidianus tengchongensis [He 2000]
- overexpression in Escherichia coli; Acidianus ambivalens [Urich 2005a]
- overexpression of wild-type and mutant enzymes in Escherichia coli; Acidianus tengchongensis [Chen 2005]
- phylogenetic analysis, synthetic gene encoding TpSOR, recombinant expression of wild-type and mutant enzymes in Escherichia coli; Thioalkalivibrio paradoxus [Ruehl 2017]
- recombinantly expressed in Escherichia coli; Aquifex aeolicus [Pelletier 2008]
- the sor gene, including codons for a C-terminally fused Strep tag, is cloned under the control of the tf55alpha promoter. Single transformants of Sulfolobus solfataricus PH1-16 containing the pMJ05-sor construct are grown at 78°C and subsequently shifted to 88°C to induce the expression of the sor gene; Acidianus ambivalens [Albers 2006]

Purification:
- heat treatment, DEAE-52 anion exchange and Sephadex G-200 chromatography; Acidianus sp. [Sun 2003]
- one-step procedure over Strep-Tactin columns; Acidianus ambivalens [Urich 2005b]
- purified by gel filtration; Acidianus tengchongensis [Chen 2009]
- recombinant protein, by heat treatment and chromatography steps with four different columns; Sulfurisphaera tokodaii [Sato 2020]
- recombinant wild-type and mutant enzymes from Escherichia coli; Aquifex aeolicus, Thioalkalivibrio paradoxus [Ruehl 2017]
- single-step purification of the proteins is obtained via fused His or Strep tags; Acidianus ambivalens [Albers 2006]
- solubilized recombinant wild-type and mutant enzymes from Escherichia coli strain B21 inclusion bodies by nickel affinity chromatography, and refolded by a four-step dialysis; Sulfobacillus acidophilus [BRENDA reference 725890]
- sucrose density gradient centrifugation and preparative, non-denaturing PAGE; Acidianus ambivalens [Kletzin 1994]
- Superdex 200 gel-filtration; Acidianus tengchongensis [Chen 2005]
- wild-type and recombinant enzyme; Aquifex aeolicus [Pelletier 2008]

Renaturation:
- recombinant wild-type and mutant enzymes from Escherichia coli strain B21 inclusion bodies, purified by nickel affinity chromatography, are refolded by a four-step dialysis using 20 mM Tris/HCl, 150 mM NaCl, pH 8.14, containing 2 mM reduced glutathione, 0.02 mM oxidized glutathione, 5% glycerol, 0.005% Tween 20, and 0.1 mM ferric citrate with 6 M urea in the first step, 3 M urea in the second step, and 1 M urea in the third step; Sulfobacillus acidophilus [BRENDA reference 725890]
- reversible denaturation curves with midpoints at 3.4 M guanidine-HCl and 5.9 M urea; Acidianus ambivalens [Urich 2004]

Application:
- degradation (enzyme in the sulfur-oxidation pathway); Acidianus sp. [Sun 2003]
- degradation (initial enzyme in the sulfur-oxidation pathway); Acidianus ambivalens [Urich 2005b, Kletzin 1994]
- industry (Acidithiobacillus caldus is widely used in bio-leaching. It gains energy and electrons from oxidation of elemental sulfur and reduced inorganic sulfur compounds (RISCs) for carbon dioxide fixation and growth. Its sulfur oxidation system involves a truncated sulfur oxidation (Sox) system (omitting SoxCD), nonSox sulfur oxidation system similar to the sulfur oxidation in A. ferrooxidans, and sulfur oxygenase reductase (SOR)); Acidithiobacillus caldus [Chen 2012]
- pharmacology (sulfur metabolism); Acidianus ambivalens [Kletzin 1992]

Organism:
- 7 strains, DSM 8584, DSM 9466 (former C-SH12), S1, S2, MNG, f, and #6; Sulfobacillus thermosulfidooxidans [Janosch 2015]
- no activity in; Acidithiobacillus caldus [Janosch 2015]

Specific activity (µmol/min/mg):
- 0.05 crude enzyme extract, sulfur reductase activity, pH 7.5, 75°C; Sulfobacillus thermosulfidooxidans [Janosch 2015]
- 0.22 crude enzyme extract, sulfur oxygenase activity, pH 7.5, 75°C; Sulfobacillus thermosulfidooxidans [Janosch 2015]
- 0.95 80°C, pH 6, production of hydrogen sulfite; Sulfurisphaera tokodaii [Sato 2020]
- 10.5 80°C, pH 6, oxygenase reaction; Sulfurisphaera tokodaii [Sato 2020]

pH Optimum:
- 7.5 sulfur oxygenase activity; Sulfobacillus thermosulfidooxidans [Janosch 2015]

Temperature Stability [°C]:
- 80 30 min, the remaining oxygenase and reductase activities are approximately 40% and 90%, respectively; Sulfurisphaera tokodaii [Sato 2020]

Enzyme: EC 1.13.11.55: sulfur oxygenase/reductase.
Names used:
- AaSOR; Aquifex aeolicus [Ruehl 2017]
- SAMN00768000_1627; Sulfobacillus thermosulfidooxidans [Janosch 2015]
- SAMN00768000_1798; Sulfobacillus thermosulfidooxidans [Janosch 2015]
- SOR; Acidianus ambivalens, Acidianus tengchongensis, Acidianus sp., Halothiobacillus neapolitanus, Sulfobacillus acidophilus, Acidithiobacillus caldus, Acidithiobacillus thiooxidans, Aquifex aeolicus, Thioalkalivibrio paradoxus, Sulfobacillus thermosulfidooxidans [Kletzin 1989, He 2000, Sun 2003, Urich 2005b, Kletzin 1994, Chen 2009, Urich 2004, Veith 2011, Veith 2012, BRENDA reference 725890, Chen 2012, Yin 2014, Guo 2016, Ruehl 2017, Janosch 2015]
- SOR protein; Acidianus ambivalens, Sulfurisphaera tokodaii, Acidianus tengchongensis, Acidithiobacillus sp. SM-1 [Albers 2006, You 2012]
- SOR-AT; Acidianus tengchongensis [Li 2008]
- sulfur oxygenase; Aquifex aeolicus, Thioalkalivibrio paradoxus [Ruehl 2017]
- sulfur oxygenase reductase; Acidianus ambivalens, Acidianus tengchongensis, Aquifex aeolicus, Sulfurisphaera tokodaii, Acidithiobacillus sp. SM-1, Halothiobacillus neapolitanus, Acidithiobacillus caldus, Acidithiobacillus thiooxidans, Thioalkalivibrio paradoxus, Sulfobacillus thermosulfidooxidans [Urich 2005b, Li 2008, Pelletier 2008, Chen 2009, Albers 2006, You 2012, Veith 2011, Veith 2012, Chen 2012, Yin 2014, Ruehl 2017, Janosch 2015]
- sulfuroxygenasereductase; Sulfobacillus acidophilus [Guo 2016]
- sulphur oxygenase reductase; Acidianus ambivalens [Urich 2004]
- TpSOR; Thioalkalivibrio paradoxus [Ruehl 2017]
- TPY_0405; Sulfobacillus acidophilus [Guo 2016]

References:
[Kletzin 1989] Kletzin, A. Coupled enzymatic production of sulfite, thiosulfate, and hydrogen sulfide from sulfur: purification and properties of a sulfur oxygenase reductase from the facultatively anaerobic archaebacterium Desulfurolobus ambivalens (1989), J. Bacteriol., 171, 1638-1643.
[He 2000] He, Z.; Li, Y.; Zhou, P.; Liu, S. Cloning and heterologous expression of a sulfur oxygenase/reductase gene from the thermoacidophilic archaeon Acidianus sp. S5 in Escherichia coli (2000), FEMS Microbiol. Lett., 193, 217-221.
[Sun 2003] Sun, C.W.; Chen, Z.W.; He, Z.G.; Zhou, P.J.; Liu, S.J. Purification and properties of the sulfur oxygenase/reductase from the acidothermophilic archaeon, Acidianus strain S5 (2003), Extremophiles, 7, 131-134.
[Chen 2005] Chen, Z.W.; Jiang, C.Y.; She, Q.; Liu, S.J.; Zhou, P.J. Key role of cysteine residues in catalysis and subcellular localization of sulfur oxygenase-reductase of Acidianus tengchongensis (2005), Appl. Environ. Microbiol., 71, 621-628.
[Urich 2005a] Urich, T.; Coelho, R.; Kletzin, A.; Frazao, C. The sulfur oxygenase reductase from Acidianus ambivalens is an icosatetramer as shown by crystallization and Patterson analysis (2005), Biochim. Biophys. Acta, 1747, 267-270.
[Urich 2005b] Urich, T.; Kroke, A.; Bauer, C.; Seyfarth, K.; Reuff, M.; Kletzin, A. Identification of core active site residues of the sulfur oxygenase reductase from Acidianus ambivalens by site-directed mutagenesis (2005), FEMS Microbiol. Lett., 248, 171-176.
[Kletzin 1992] Kletzin, A. Molecular characterization of the sor gene, which encodes the sulfur oxygenase/reductase of the thermoacidophilic Archaeum Desulfurolobus ambivalens (1992), J. Bacteriol., 174, 5854-5859.
[Kletzin 1994] Kletzin, A. Sulfur oxidation and reduction in Archaea: Sulfur oxygenase/-reductase and hydrogenases from the extremely thermophilic and facultatively anaerobic archaeon Desulfurolobus ambivalens (1994), Syst. Appl. Microbiol., 16, 534-543.
[Li 2008] Li, M.; Chen, Z.; Zhang, P.; Pan, X.; Jiang, C.; An, X.; Liu, S.; Chang, W. Crystal structure studies on sulfur oxygenase reductase from Acidianus tengchongensis (2008), Biochem. Biophys. Res. Commun., 369, 919-923.
[Pelletier 2008] Pelletier, N.; Leroy, G.; Guiral, M.; Giudici-Orticoni, M.T.; Aubert, C.; Extremophiles 12, 205-215 (2008) First characterisation of the active oligomer form of sulfur oxygenase reductase from the bacterium Aquifex aeolicus
[Chen 2009] Chen, Z.; Jiang, C.; Liu, S. Site-directed mutagenesis reveals new and essential elements for iron-coordination of the sulfur oxygenase reductase from the acidothermophilic Acidianus tengchongensis (2009), Chin. Sci. Bull., 54, 652-657.
[Albers 2006] Albers, S.V.; Jonuscheit, M.; Dinkelaker, S.; Urich, T.; Kletzin, A.; Tampé, R.; Driessen, A.J.; Schleper, C. Production of recombinant and tagged proteins in the hyperthermophilic archaeon Sulfolobus solfataricus (2006), Appl. Environ. Microbiol., 72, 102-111.
[Urich 2004] Urich, T.; Bandeiras, T.M.; Leal, S.S.; Rachel, R.; Albrecht, T.; Zimmermann, P.; Scholz, C.; Teixeira, M.; Gomes, C.M.; Kletzin, A. The sulphur oxygenase reductase from Acidianus ambivalens is a multimeric protein containing a low-potential mononuclear non-haem iron centre (2004), Biochem. J., 381, 137-146.
[You 2012] You, X.; Meng, Z.; Chen, D.; Guo, X.; Zeyer, J.; Liu, S.; Jiang, C. Structural basis for the thermostability of sulfur oxygenase reductases (2012), Chin. J. Chem. Engin., 20, 52-61.
[Veith 2011] Veith, A.; Urich, T.; Seyfarth, K.; Protze, J.; Frazao, C.; Kletzin, A. Substrate pathways and mechanisms of inhibition in the sulfur oxygenase reductase of Acidianus ambivalens (2011), Front. Microbiol., 2, 37.
[Veith 2012] Veith, A.; Botelho, H.M.; Kindinger, F.; Gomes, C.M.; Kletzin, A. The sulfur oxygenase reductase from the mesophilic bacterium Halothiobacillus neapolitanus is a highly active thermozyme (2012), J. Bacteriol., 194, 677-685.
[BRENDA reference 725890] BRENDA reference 725890 
[Chen 2012] Chen, L.; Ren, Y.; Lin, J.; Liu, X.; Pang, X.; Lin, J. Acidithiobacillus caldus sulfur oxidation model based on transcriptome analysis between the wild type and sulfur oxygenase reductase defective mutant (2012), PLoS ONE, 7, e39470.
[Yin 2014] Yin, H.; Zhang, X.; Li, X.; He, Z.; Liang, Y.; Guo, X.; Hu, Q.; Xiao, Y.; Cong, J.; Ma, L.; Niu, J.; Liu, X. Whole-genome sequencing reveals novel insights into sulfur oxidation in the extremophile Acidithiobacillus thiooxidans (2014), BMC Microbiol., 14, 179 .
[Guo 2016] Guo, W.; Zhang, H.; Zhou, W.; Wang, Y.; Zhou, H.; Chen, X. Sulfur metabolism pathways in Sulfobacillus acidophilus TPY, a gram-positive moderate thermoacidophile from a hydrothermal vent (2016), Front. Microbiol., 7, 1861 .
[Ruehl 2017] Ruehl, P.; Poell, U.; Braun, J.; Klingl, A.; Kletzin, A. A sulfur oxygenase from the haloalkaliphilic bacterium Thioalkalivibrio paradoxus with atypically low reductase Activity (2017), J. Bacteriol., 199, e00675 .
[Janosch 2015] Janosch, C.; Remonsellez, F.; Sand, W.; Vera, M. Sulfur oxygenase reductase (Sor) in the moderately thermoacidophilic leaching bacteria studies in Sulfobacillus thermosulfidooxidans and Acidithiobacillus caldus (2015), Microorganisms, 3, 707-724 .
[Sato 2020] Sato, Y.; Yabuki, T.; Adachi, N.; Moriya, T.; Arakawa, T.; Kawasaki, M.; Yamada, C.; Senda, T.; Fushinobu, S.; Wakagi, T. Crystallographic and cryogenic electron microscopic structures and enzymatic characterization of sulfur oxygenase reductase from Sulfurisphaera tokodaii (2020), J. Struct. Biol., X 4, 100030 .